MNXR116541: 4'-demethylrebeccamycin synthase

Reaction: D-glucose (MNXM1364061) + dichloroarcyriaflavin A (MNXM733214) = 4'-demethylrebeccamycin (MNXM2613) + H2O (WATER)
Mass and charge balanced.
EC numbers: 4.3.3.5 (4'-demethylrebeccamycin synthase)

The same reaction in each source database:
- MetaCyc RXN-10846: dichloro-arcyriaflavin A + D-glucopyranose => 4'-O-demethylrebeccamycin + H2O
- ModelSEED rxn46459: D-Glucose + Dichloroarcyriaflavin A = H2O + 4'-O-Demethylrebeccamycin
